T0901317
Mammalia, Comparative Toxicogenomics Database, MeSH C423915

Interactions in context:
- T0901317 binds to and results in increased activity of NR1H2 protein (PMID 21291553)
- T0901317 binds to and results in increased activity of NR1H3 protein (PMID 21291553)
- T0901317 binds to and results in increased activity of NR1H4 protein (PMID 21291553)
- T0901317 binds to and results in increased activity of NR1I2 protein (PMID 21291553)
